MNXR104124: Beta-galactoside alpha-2,3-sialyltransferase (complex N-glycan)

Reaction: CMP + Keratan sulfate I biosynthesis, precursor 1 = CMP-N-acetyl-beta-neuraminate + {[galactosyl-(1,4)-N-Acetyl-glucosaminyl-(1,2)-mannosyl-(1,3)-],[N-acetyl-glucosaminyl-(1,2)-mannosyl-(1,6)-]mannosyl-(1,4)-N-acetyl-glucosaminyl-(1,4)-[fucosyl-(1,6)]-N-acetyl-glucosaminyl}asparagine
Not balanced or not checked.
Compounds:
- CMP (MNXM1103302; chebi:60377), C9H12N3O8P, charge -2, SMILES NC1=NC(=O)N([C@@H]2O[C@H](COP(=O)([O-])[O-])[C@@H](O)[C@H]2O)C=C1
- Keratan sulfate I biosynthesis, precursor 1 (MNXM11945; biggM:ksi_pre1)
- CMP-N-acetyl-beta-neuraminate (MNXM1103953; chebi:57812), C20H29N4O16P, charge -2, SMILES CC(=O)N[C@H]1[C@H]([C@H](O)[C@H](O)CO)O[C@](OP(=O)([O-])OC[C@H]2O[C@@H](N3C=CC(N)=NC3=O)[C@H](O)[C@@H]2O)(C(=O)[O-])C[C@@H]1O
- {[galactosyl-(1,4)-N-Acetyl-glucosaminyl-(1,2)-mannosyl-(1,3)-],[N-acetyl-glucosaminyl-(1,2)-mannosyl-(1,6)-]mannosyl-(1,4)-N-acetyl-glucosaminyl-(1,4)-[fucosyl-(1,6)]-N-acetyl-glucosaminyl}asparagine (MNXM9246; biggM:l2fn2m2masn)

The same reaction in each source database:
- BiGG S23T3g (Beta-galactoside alpha-2,3-sialyltransferase (complex N-glycan)): H+ + CMP C9H12N3O8P + Keratan sulfate I biosynthesis, precursor 1 = CMP-N-acetylneuraminate + {[galactosyl-(1,4)-N-Acetyl-glucosaminyl-(1,2)-mannosyl-(1,3)-],[N-acetyl-glucosaminyl-(1,2)-mannosyl-(1,6)-]mannosyl-(1,4)-N-acetyl-glucosaminyl-(1,4)-[fucosyl-(1,6)]-N-acetyl-glucosaminyl}asparagine
